Kinetic measurements of one enzymatic reaction
Escherichia coli: fructose-bisphosphate aldolase (EC 4.1.2.13). Source: Modifying the stereochemistry of an enzyme-catalyzed reaction by directed evolution (PMID 12626743).
  forward direction; rate law Michaelis-Menten; pH 8, 30 °C; kcat/Km(D-Tagatose 1,6-bisphosphate) 43.33 M^-1 s^-1, Km(D-Tagatose 1,6-bisphosphate) 0.00035 ± 6e-05 M, concentration(D-Tagatose 1,6-bisphosphate) 0 to 0.003 M, kcat 0.015 ± 0.001333 s^-1
Escherichia coli: tagatose-bisphosphate aldolase (EC 4.1.2.40), fbaA (P0AB71). Source: Exploring substrate binding and discrimination in fructose1, 6-bisphosphate and tagatose 1,6-bisphosphate aldolases (PMID 10712619).
  forward direction; rate law Michaelis-Menten; recombinant; pH 8, 30 °C; kcat 0.015 ± 0.001333 s^-1, kcat/Km(D-Tagatose 1,6-bisphosphate) 43.33 M^-1 s^-1, Km(D-Tagatose 1,6-bisphosphate) 0.00035 ± 6e-05 M
  forward direction
Escherichia coli: tagatose-bisphosphate aldolase (EC 4.1.2.40), kbaY (P0AB74). Source: Exploring substrate binding and discrimination in fructose1, 6-bisphosphate and tagatose 1,6-bisphosphate aldolases (PMID 10712619).
  forward direction; rate law Michaelis-Menten; recombinant; pH 8, 30 °C; Km(D-Tagatose 1,6-bisphosphate) 0.00026 ± 3e-05 M, kcat/Km(D-Tagatose 1,6-bisphosphate) 1.8e+04 M^-1 s^-1, kcat 4.667 ± 0.1667 s^-1
Escherichia coli: tagatose-bisphosphate aldolase (EC 4.1.2.40), kbaY (P0AB74). Source: Two class II D-tagatose-bisphosphate aldolases from enteric bacteria (PMID 11976750).
  forward direction; recombinant; pH 7.5, 30 °C; concentration(D-Tagatose 1,6-bisphosphate) 0 to 0.0024 M, Km(D-Tagatose 1,6-bisphosphate) 0.0012 M
Escherichia coli: tagatose-bisphosphate aldolase (EC 4.1.2.40), kbaY (P0AB74), gatZ (P0C8J8). Source: Two class II D-tagatose-bisphosphate aldolases from enteric bacteria (PMID 11976750).
  forward direction; recombinant; pH 7.5, 30 °C; concentration(D-Tagatose 1,6-bisphosphate) 0 to 0.0024 M, Km(D-Tagatose 1,6-bisphosphate) 0.0006 M
Escherichia coli: tagatose-bisphosphate aldolase (EC 4.1.2.40), kbaY (P0AB74), kbaZ (P0C8K0). Source: Two class II D-tagatose-bisphosphate aldolases from enteric bacteria (PMID 11976750).
  forward direction; recombinant; pH 7.5, 30 °C; concentration(D-Tagatose 1,6-bisphosphate) 0 to 0.0024 M, Km(D-Tagatose 1,6-bisphosphate) 0.0005 M
Escherichia coli: tagatose-bisphosphate aldolase (EC 4.1.2.40), gatY (P0C8J6). Source: Two class II D-tagatose-bisphosphate aldolases from enteric bacteria (PMID 11976750).
  forward direction; recombinant; pH 7.5, 30 °C; concentration(D-Tagatose 1,6-bisphosphate) 0 to 0.0024 M, Km(D-Tagatose 1,6-bisphosphate) 0.001 M
Escherichia coli: tagatose-bisphosphate aldolase (EC 4.1.2.40), gatY (P0C8J6), gatZ (P0C8J8). Source: Two class II D-tagatose-bisphosphate aldolases from enteric bacteria (PMID 11976750).
  forward direction; recombinant; pH 7.5, 30 °C; concentration(D-Tagatose 1,6-bisphosphate) 0 to 0.0024 M, Km(D-Tagatose 1,6-bisphosphate) 0.0003 M
Escherichia coli: tagatose-bisphosphate aldolase (EC 4.1.2.40), gatY (P0C8J6), kbaZ (P0C8K0). Source: Two class II D-tagatose-bisphosphate aldolases from enteric bacteria (PMID 11976750).
  forward direction; recombinant; pH 7.5, 30 °C; Km(D-Tagatose 1,6-bisphosphate) 0.0002 M, concentration(D-Tagatose 1,6-bisphosphate) 0 to 0.0024 M
Escherichia coli: tagatose-bisphosphate aldolase (EC 4.1.2.40), Q1R438. Source: Modifying the stereochemistry of an enzyme-catalyzed reaction by directed evolution (PMID 12626743).
  forward direction; rate law Michaelis-Menten; pH 8, 30 °C; kcat 4.667 ± 0.1333 s^-1, Km(D-Tagatose 1,6-bisphosphate) 0.00026 ± 3e-05 M, kcat/Km(D-Tagatose 1,6-bisphosphate) 1.8e+04 M^-1 s^-1, concentration(D-Tagatose 1,6-bisphosphate) 0 to 0.003 M
  forward direction
Lactococcus lactis subsp. cremoris: tagatose-bisphosphate aldolase (EC 4.1.2.40), Q02VC1. Source: D-tagatose 1,6-diphosphate aldolase from lactic streptococci: purification, properties, and use in measuring intracellular tagatose 1,6-diphosphate (PMID 6807956).
  forward direction; rate law Michaelis-Menten; pH 7, 25 °C; Km(D-Tagatose 1,6-bisphosphate) 0.0001 M, concentration(D-Tagatose 1,6-bisphosphate) 0.00016 M, Vmax 0.00074 katal g^-1
  forward direction; inhibited by Magnesium chloride
  forward direction; inhibited by NaCl
Lactococcus lactis subsp. lactis: tagatose-bisphosphate aldolase (EC 4.1.2.40). Source: Plasmid linkage of the D-tagatose 6-phosphate pathway in Streptococcus lactis: effect on lactose and galactose metabolism (PMID 6294064).
  forward direction

Reaction: D-Tagatose 1,6-bisphosphate <-> D-Glyceraldehyde 3-phosphate + Glycerone phosphate (SABIO-RK)